beta-hexachlorocyclohexane
Ictalurus punctatus, Comparative Toxicogenomics Database, MeSH C023888

Interactions in context:
- beta-hexachlorocyclohexane inhibits the reaction [Estradiol binds to ESR1 protein] (PMID 9439733)
